Drug group: Anti-cytomegalovirus agent
KEGG drug group DG01937

## Class
  Antiviral

## Members
  Ganciclovir
  D00333  Ganciclovir (JAN/USP/INN)  <JP/US>
  D04301  Ganciclovir sodium (USAN)  <US>
  Cidofovir
  C06909  Cidofovir
  D00273  Cidofovir (USAN/INN)  <US>
  Valganciclovir
  D02495  Valganciclovir (INN)
  D03256  Valganciclovir hydrochloride (JAN/USP)  <JP/US>
  Foscarnet
  C06456  Phosphonoformate
  D00579  Foscarnet sodium (USP/INN)
  D02267  Foscarnet sodium hydrate (JAN)  <JP/US>
  D04859  Maribavir (JAN/USAN/INN)  <JP/US>
  D10801  Letermovir (JAN/USAN/INN)  <JP/US>
  Fomivirsen
  D07989  Fomivirsen (INN)
  D02736  Fomivirsen sodium (USAN)
